nitenpyram
Homo sapiens, Comparative Toxicogenomics Database, MeSH C464843

Nitenpyram results in increased expression of mRNA:
- ATM, BAX, CD36, CDKN1A, H2AX, MDM2, TP53 (PMID 35568224)

Nitenpyram results in decreased expression of mRNA:
- AKT2, AKT3, ATR, EGF, GADD45A (PMID 35568224)

Nitenpyram results in increased activity of protein:
- SLC22A1, SLCO2B1 (PMID 31364238)

Nitenpyram results in decreased activity of protein:
- SLC22A2 (PMID 31364238)

Effects on cell and tissue processes:
- nitenpyram results in increased DNA catabolic process, in Bone Marrow, Mesenchymal Stem Cells, Cells, Cultured (PMID 35568224)
- nitenpyram results in increased micronucleus organization, in Bone Marrow, Mesenchymal Stem Cells, Cells, Cultured (PMID 35568224)
- [pymetrozine co-treated with nitenpyram] results in increased micronucleus organization, in Bone Marrow, Mesenchymal Stem Cells, Cells, Cultured (PMID 35568224)
- nitenpyram results in increased nuclear envelope budding, in Bone Marrow, Mesenchymal Stem Cells, Cells, Cultured (PMID 35568224)
- [pymetrozine co-treated with nitenpyram] results in increased nuclear envelope budding, in Bone Marrow, Mesenchymal Stem Cells, Cells, Cultured (PMID 35568224)
- nitenpyram affects reactive oxygen species metabolic process, in Bone Marrow, Mesenchymal Stem Cells, Cells, Cultured (PMID 35568224)
- [nitenpyram affects reactive oxygen species metabolic process] which results in increased abundance of Reactive Oxygen Species, in Bone Marrow, Mesenchymal Stem Cells, Cells, Cultured (PMID 35568224)
- nitenpyram results in increased superoxide dismutase activity, in Bone Marrow, Mesenchymal Stem Cells, Cells, Cultured (PMID 35568224)
